Automatic matches of the figure's words to Homo sapiens gene names (unchecked): BAX, BID, TLR9, CGAS, CD36, NLRP3, IL1B

Caption: Aβ induces the release of mitochondrial DAMPs in cerebral endothelial cells (ECs) inducing vascular activation. Mitochondrial dysfunction is induced by Aβ, at least in part, through the binding and activation of TRAIL Death Receptors (DRs) and activation of the extrinsic and intrinsic apoptotic pathway. Amyloid β has been shown to induce loss of mitochondrial membrane potential (Ψm), increase in the generation of mitochondrial reactive oxygen species (mtROS), and permeabilization of mitochondrial membranes leading to the release of cytochrome C and mitochondrial DNA (mtDNA) into the cytoplasm of endothelial cells. The increase of mtROS leads to the activation of the NLRP3 inflammasome, activation of caspase-1 and NFκB, resulting in the release of IL-1β and IL-18. Permeabilization of the inner mitochondrial membrane (IMM) and outer mitochondrial membrane (OMM) lead to the release of mtDNA to the cytoplasm. The presence of double stranded DNA (dsDNA) activates the NLRP3 inflammasome, toll-like receptor 9 (TLR9) on the endolysosomal compartment, and the cGAS/STING pathway on the cytosol and endoplasmic reticulum (ER) membrane, which lead to the activation of NFκB and upregulation of more pro-inflammatory cytokines. Amyloid β can also activate the NLRP3 inflammasome by binding to the CD36 membrane receptor, or increase the production of ROS through the RAGE receptor. The exponential increase in pro-inflammatory cytokines leads to blood–brain barrier (BBB) disruption, through activation of matrix metalloproteinases (MMPs), downregulation of tight junction (TJ) proteins, EC activation, and expression of cell adhesion molecules. Figure created with BioRender.com.
Paper: Dissecting the Crosstalk between Endothelial Mitochondrial Damage, Vascular Inflammation, and Neurodegeneration in Cerebral Amyloid Angiopathy and Alzheimer’s Disease. Rebecca M. Parodi-Rullán, et al. Cells. 2021 Nov;10(11):2903. PMC8616424, F1
Pathway figure: Dissecting the Crosstalk between Endothelial Mitochondrial Damage, Vascular Inflammation, and Neurodegeneration in Cerebral Amyloid Angiopathy and Alzheimer’s Disease
